MNXR184923: reaction in the MetaNetX namespace

Reaction: CD-2S-SP-Complex = S-CD-S-SP-Complex
Not balanced or not checked.
Compounds:
- CD-2S-SP-Complex (MNXM1101019; seedM:cpd36412)
- S-CD-S-SP-Complex (MNXM1101157; seedM:cpd37147)

The same reaction in each source database:
- ModelSEED rxn43026: S-CD-S-SP-Complex = CD-2S-SP-Complex
